Pathway figure: Role of the Wnt/Beta-catenin signaling pathway in chemoresistance of colorectal cancer
Paper: Role of Wnt/β-Catenin Signaling in the Chemoresistance Modulation of Colorectal Cancer. Shengli Yuan, et al. Biomed Res Int. 2020;2020:9390878. PMC7109575, F1
Candidate Homo sapiens genes, from OCR of the figure and alias matching: GSK3B, APC, CTNNB1, MMP7, FAS

Caption: Role of the Wnt/β-catenin signaling pathway in chemoresistance of colorectal cancer.
